Selective sequestration of signaling proteins in a membraneless organelle reinforces the spatial regulation of asymmetry in Caulobacter crescentus
Selective sequestration of signaling proteins in a membraneless organelle reinforces the spatial regulation of asymmetry in Caulobacter crescentus. Keren Lasker, et al. Nat Microbiol. ;5(3):418-429. PMC7549192, F6

a. A simplified schematic of the reaction and diffusion events used in our CtrA activation model. Dotted red arrows indicate CckA, ChpT, and CckA binding to either the new pole (NP) or the old pole (OP) species. The width of the arrow represents the strength of binding, with thicker arrows for tighter binding. The colored edges out of CckA (blue), ChpT (orange), and CtrA (green) boxes indicate diffusion inside the pole and in the body of the cell. The length of the arrow represents the rate of diffusion, with shorter arrows representing slower diffusion. Phosphotransfer reactions are shown in black. Each arrow is labeled with a reaction number from 1 to 39. Information on each reaction is found in . b. A complete schematic of the phosphotransfer reactions including binding and transfer events. Reaction numbers match the simplified schematic in (a). c. Concentrations of each molecular species in the system were modeled as a function of position along the long axis of the cell and time. The governing partial differential equation (PDE) for each species was approximated as a set of ordinary differential equations (ODEs). The spatial dimension of a 4 μm cell was discretized into n = 80 bins, each representing a 0.05 μm Δx section of the cell. Each species is broken into n sub-species, one per bin. The simulation advances in 0.1 second steps. We use the second-order center difference formula to approximate the Laplacian operator and convert each PDE into a set of ODEs (). d. Simulation results with wildtype parameters () showing steady state protein concentrations for CckA (blue), ChpT (orange), and CtrA (green) as a function of distance from the new pole in the predivisional cell.
